PDCD11: innate immunity interactions
Curated in InnateDB. Organism: Homo sapiens.

EEB physically associates with PDCD11 (physical association). anti bait coimmunoprecipitation, epithelial cell, prostate gland, PMID 24457600
RNF2 (RING1B) physically associates with PDCD11 (physical association). anti bait coimmunoprecipitation, epithelial cell, prostate gland, PMID 24457600
SUZ12 physically associates with PDCD11 (physical association). anti bait coimmunoprecipitation, epithelial cell, prostate gland, PMID 24457600